cdh2 (ZFIN:ZDB-GENE-990415-171)
GO-CAM causal activity model. Organism: Danio rerio.

Annotated activities:
- cdh2 acts causally upstream of or within somitogenesis [PMID 18045497]
- cdh2 acts causally upstream of or within cartilage condensation [PMID 14648850]
- cdh2 acts causally upstream of or within ectoderm development [PMID 18045497]
- cdh2 acts causally upstream of or within mesoderm morphogenesis [PMID 18045497]
- cdh2 acts causally upstream of or within motor neuron migration [PMID 23325758]
- cdh2 acts causally upstream of or within embryonic retina morphogenesis in camera-type eye [PMID 20362667]
- cdh2 acts causally upstream of or within hindbrain structural organization [PMID 9007241]
- cdh2 acts causally upstream of or within neuron cell-cell adhesion [PMID 23325758]
- cdh2 acts causally upstream of or within dorsal convergence [PMID 17331724]
- cdh2 acts causally upstream of or within cell morphogenesis [PMID 9007241]
- cdh2 acts causally upstream of or within ventricular system development [PMID 9007241]
- cdh2 acts causally upstream of or within cell migration in hindbrain [PMID 9007241]
- cdh2 acts causally upstream of or within neuron migration [PMID 16129396]
- cdh2 acts causally upstream of or within dorsal fin morphogenesis [PMID 15108318]
- cdh2 acts causally upstream of or within motor neuron axon guidance [PMID 12091300]
- cdh2 acts causally upstream of or within odontogenesis [PMID 23396519]
- cdh2 acts causally upstream of or within synapse assembly [PMID 15483121]
- cdh2 acts causally upstream of or within axial mesoderm structural organization [PMID 18045497]
- cdh2 acts causally upstream of or within commissural neuron axon guidance [PMID 12091300]
- cdh2 acts causally upstream of or within embryonic pectoral fin morphogenesis [PMID 14648850]
- cdh2 acts causally upstream of or within brain development [PMID 15593329]
- cdh2 acts causally upstream of or within pigment cell development [PMID 20463035]
- cdh2 acts causally upstream of or within negative regulation of neural precursor cell proliferation [PMID 21389116]
- cdh2 acts causally upstream of or within midbrain development [PMID 12091300]
- cdh2 acts causally upstream of or within axon guidance [PMID 12091300]
- cdh2 acts causally upstream of or within regulation of eye photoreceptor cell development [PMID 17070801]
- cdh2 acts causally upstream of or within generation of neurons [PMID 20362667]
- cdh2 acts causally upstream of or within cilium assembly [PMID 21389116]
- cdh2 acts causally upstream of or within establishment of epithelial cell apical/basal polarity [PMID 19759292]
- cdh2 acts causally upstream of or within post-anal tail morphogenesis [PMID 18045497]
- cdh2 acts causally upstream of or within tissue regeneration [PMID 16205622]
- cdh2 acts causally upstream of or within cell-cell adhesion [PMID 12091300]
- cdh2 acts causally upstream of or within hindbrain development [PMID 12091300]
- cdh2 acts causally upstream of or within cell migration involved in somitogenic axis elongation [PMID 23293289]
- cdh2 acts causally upstream of or within adherens junction organization [PMID 23293289]
- cdh2 acts causally upstream of or within embryonic eye morphogenesis [PMID 15108318]
- cdh2 acts causally upstream of or within spinal cord patterning [PMID 9007241]
- cdh2 acts causally upstream of or within auditory receptor cell stereocilium organization [PMID 17158919]
- cdh2 acts causally upstream of or within semicircular canal morphogenesis [PMID 17158919]
- cdh2 acts causally upstream of or within peripheral nervous system development [PMID 15108318]
- cdh2 acts causally upstream of or within neural crest cell migration [PMID 20463035]
- cdh2 acts causally upstream of or within cardioblast differentiation [PMID 16719917]
- cdh2 acts causally upstream of or within neural tube development [PMID 18045497]
- cdh2 acts causally upstream of or within axonal fasciculation [PMID 15108318]
- cdh2 acts causally upstream of or within sensory epithelium regeneration [PMID 24154521]
- cdh2 acts causally upstream of or within retina development in camera-type eye [PMID 17070801]
Other statements:
- cdh2 (located in perinuclear region of cytoplasm) [PMID 20463035]
- cdh2 (located in plasma membrane) [PMID 18045497]
- cdh2 (located in presynaptic membrane) [PMID 15483121]
- cdh2 (part of catenin complex) [PMID 10456847]